Organism: Saccharomyces paradoxus (Yeast) (Saccharomyces douglasii)

Member: Dihydroorotate dehydrogenase (fumarate), gene URA1, UniProt Q7Z891, EC 1.3.98.1
  (S)-dihydroorotate + fumarate = orotate + succinate [RHEA:30059]
  Cofactors: FMN
  Location: Cytoplasm
  Function: Catalyzes the conversion of dihydroorotate to orotate with fumarate as the electron acceptor.

Pathway: UMP biosynthesis via de novo pathway (pyrimidine metabolism) in Saccharomyces paradoxus (Yeast) (Saccharomyces douglasii).
